Organism: Homo sapiens

Regulation collected from pathway and interaction resources:
1. CCN1 (CCN family member 1) acts on [this complex] [Baccin2019; PMID 16988024]
2. CCN2 (CCN family member 2) acts on [this complex] [Baccin2019; PMID 16988024]
3. CD40LG (CD40 ligand) acts on [this complex] [Baccin2019; PMID 22461623]
4. FGG (Fibrinogen gamma chain) acts on [this complex] [Baccin2019; PMID 16988024]
5. FN1 (Fibronectin) acts on [this complex] [Baccin2019; PMID 16988024]
6. ICAM4 (Intercellular adhesion molecule 4) acts on [this complex] [Baccin2019; PMID 16988024]
7. VTN (Vitronectin) acts on [this complex] [Baccin2019; PMID 16988024]

Intercellular roles and location: cell surface, cell surface ligand, receptor

Target: H3BM21+ITGA2B
Identifier: complex of H3BM21_P08514